SLX5 (SGD:S000002171)
Organism: Saccharomyces cerevisiae S288C
Type: Gene Ontology causal activity model

Annotated activities:
- SLX5 has SUMO binding; input SMT3 [physical interaction: PMID 17728242]
- SLX5 has SUMO binding [direct assay: PMID 17848550]
- SLX5 acts in telomere maintenance [mutant phenotype: PMID 16428246]
- SLX5 acts in ubiquitin-dependent protein catabolic process (input CSE4) [mutant phenotype: PMID 26960795]
- SLX5 acts in DNA damage response [mutant phenotype: PMID 16325482]
- SLX5 acts in apoptotic process [mutant phenotype: PMID 31320817]
Other statements:
- SLX5 (contributes to ubiquitin-protein transferase activity (input RAD52)) [direct assay: PMID 18032921]
- SLX5 (contributes to ubiquitin-protein transferase activity (input RAD57)) [direct assay: PMID 18032921]
- SLX5 (contributes to ubiquitin-protein transferase activity) [direct assay: PMID 17848550]
- SLX5 (located in chromosome, centromeric region) [direct assay: PMID 23785440]
- SLX5 (located in nucleus) [direct assay: PMID 19270524]
- SLX5 (part of SUMO-targeted ubiquitin ligase complex) [direct assay: PMID 17848550]